Organism: Saccharolobus islandicus (strain Y.G.57.14 / Yellowstone #1) (Sulfolobus islandicus)

Member: Geranylgeranylglyceryl phosphate synthase, gene YG5714_1955, UniProt C3N7L7, EC 2.5.1.41
  sn-glycerol 1-phosphate + (2E,6E,10E)-geranylgeranyl diphosphate = sn-3-O-(geranylgeranyl)glycerol 1-phosphate + diphosphate [RHEA:23404]
  Cofactors: Mg(2+)
  Location: Cytoplasm
  Evidence for the pathway: by sequence model
Member: CDP-archaeol synthase, gene carS (YG5714_1358), UniProt C3NE86, EC 2.7.7.67
  2,3-bis-O-(geranylgeranyl)-sn-glycerol 1-phosphate + CTP + H(+) = CDP-2,3-bis-O-(geranylgeranyl)-sn-glycerol + diphosphate [RHEA:25690]
  Cofactors: Mg(2+)
  Location: Cell membrane; Multi-pass membrane protein
  Function: Catalyzes the formation of CDP-2,3-bis-(O-geranylgeranyl)-sn-glycerol (CDP-archaeol) from 2,3-bis-(O-geranylgeranyl)-sn-glycerol 1-phosphate (DGGGP) and CTP. This reaction is the third ether-bond-formation step in the biosynthesis of archaeal membrane lipids.
  Evidence for the pathway: by sequence model
Member: Glycerol-1-phosphate dehydrogenase [NAD(P)+], gene egsA (YG5714_1376), UniProt C3NEA4, EC 1.1.1.261
  sn-glycerol 1-phosphate + NAD(+) = dihydroxyacetone phosphate + NADH + H(+) [RHEA:21412]
  sn-glycerol 1-phosphate + NADP(+) = dihydroxyacetone phosphate + NADPH + H(+) [RHEA:21416]
  Cofactors: Zn(2+)
  Location: Cytoplasm
  Function: Catalyzes the NAD(P)H-dependent reduction of dihydroxyacetonephosphate (DHAP or glycerone phosphate) to glycerol 1-phosphate (G1P). The G1P thus generated is used as the glycerophosphate backbone of phospholipids in the cellular membranes of Archaea.
  Evidence for the pathway: by sequence model

Pathway: glycerophospholipid metabolism (membrane lipid metabolism) in Saccharolobus islandicus (strain Y.G.57.14 / Yellowstone #1) (Sulfolobus islandicus).
